NOA1 (chromosome 4 open reading frame 14)
Signalling relations curated in SPIKE. Organism: Homo sapiens.

Interacts with: WDR18 (Y2H) [PMID 16169070, 17145710]; ABCB8 (Y2H) [PMID 16169070, 17145710]; HSPA8 (Y2H) [PMID 16169070, 17145710]; H1-0 (Y2H) [PMID 16169070, 17145710]; NFU1 (Y2H) [PMID 16169070, 17145710]; AIFM1 (Y2H) [PMID 16169070, 17145710]; MPP3 (Y2H) [PMID 16169070, 17145710]; ARF1 (Y2H) [PMID 16169070, 17145710]; ABCF3 (Y2H) [PMID 16169070]; COL9A2 (Y2H) [PMID 17145710]